MNXR148198: R03491

Reaction: N-acetylneuraminate (MNXM1106046) + LacCer (MNXM732114) = GM3 (MNXM1371881) + H2O (WATER)
Not balanced or not checked.
Compounds:
- N-acetylneuraminate (MNXM1106046; chebi:35418), C11H18NO9, charge -1, SMILES CC(=O)N[C@H]1[C@H]([C@H](O)[C@H](O)CO)OC(O)(C(=O)[O-])C[C@@H]1O
- LacCer (MNXM732114; seedM:cpd00947), C31H56NO13*, charge 0, SMILES [*]C(=O)N[C@@H](CO[C@@H]1O[C@H](CO)[C@@H](O[C@@H]2O[C@H](CO)[C@H](O)[C@H](O)[C@H]2O)[C@H](O)[C@H]1O)[C@H](O)/C=C/CCCCCCCCCCCCC
- GM3 (MNXM1371881; seedM:cpd12599), C42H72N2O21*, charge -1, SMILES [*]C(=O)N[C@@H](CO[C@@H]1O[C@H](CO)[C@@H](O[C@@H]2O[C@H](CO)[C@H](O)[C@H](O[C@]3(C(=O)[O-])C[C@H](O)[C@@H](NC(C)=O)[C@H]([C@H](O)[C@H](O)CO)O3)[C@H]2O)[C@H](O)[C@H]1O)[C@H](O)/C=C/CCCCCCCCCCCCC
- H2O (WATER; mnx:WATER), H2O, charge 0, SMILES [H]O[H]
EC numbers: 3.2.1.18 (exo-alpha-sialidase)

The same reaction in each source database:
- ModelSEED rxn06394 (R03491): Neu5Ac + LacCer = H2O + GM3
